MNXR97881: ECHH 10

Reaction: PMF (MNXM01) [side 1] + H2 (MNXM1108018) [side 2] + 2 Ferredoxin (oxidized) 2[4Fe-4S] (MNXM96997) [side 2] = PMF (MNXM01) [side 2] + 2 Ferredoxin (reduced) 2[4Fe-4S] (MNXM96998) [side 2]
Not balanced or not checked. Transport between compartments.

The same reaction in each source database:
- BiGG ECHH_10 (ECHH 10): Hydrogen [cytosol] + H+ [extracellular] + 2 Ferredoxin (oxidized) 2[4Fe-4S] [cytosol] = 3 H+ [cytosol] + 2 Ferredoxin (reduced) 2[4Fe-4S] [cytosol]
- ModelSEED rxn10507 (Ech Hydrogenase; ECHH): 3 H+ [inside] + 2 ferredoxin (reduced) 2[4Fe-4S] [inside] = H+ [outside] + H2 [inside] + 2 ferredoxin (oxidized) 2[4Fe-4S] [inside]
